Organism: Bos taurus
Type: enzyme
General function: Energy production and conversion

## Associated metabolites
Hydrogen

Protein: ATP synthase subunit a (gene ATP6, UniProt B1P0J1, BMDBP00750)